# Targets of UPC2

Organism: Saccharomyces cerevisiae S288C
Source: Saccharomyces Genome Database

Targets (3):
- DUG1 (YFR044C), metallodipeptidase: microarray RNA expression level
- ARG80 (YMR042W), Arg80p: microarray RNA expression level
- TIR2 (YOR010C), putative GPI-anchored mannoprotein: microarray RNA expression level

Regulator gene: YDR213W, Upc2p
